ACLY (Homo sapiens): relations recorded in Recon X
These relations were computed from reaction records, so a cited paper may support only one of the underlying steps.

ACLY catalyses a step that follows the step catalysed by AACS [PMID 2295639, 12623130]; AANAT [PMID 1371749, 2295639, 8661026, 10722724, 13084583, 22102020 and 6 more]; ACAT2 [PMID 1371749, 2295639, 7911016, 9380443, 15733928, 22102020 and 6 more]; ACO1 [PMID 2295639, 10419470, 17244191, 17244192]; ACOT12 [PMID 1371749, 2295639, 6109001, 11696000, 15638818, 16423998 and 19 more]; ACOT6 [PMID 2295639, 9153233, 10092594, 10578051, 10817395, 10944470 and 5 more]; ACP2 [PMID 2295639, 3741411, 6884990, 10884298, 12239217, 12543708 and 1 more]; ACP3 [PMID 2295639, 3741411, 6884990, 10884298, 12239217, 12543708 and 1 more]; ACP5 [PMID 2295639, 3741411, 6884990, 10884298, 12239217, 12543708 and 1 more]; ACP6 [PMID 2295639, 3741411, 6884990, 10884298, 12239217, 12543708 and 1 more]; ACSL1 [PMID 2295639, 15292367]; ACSL3 [PMID 2295639, 15292367]; ACSL4 [PMID 2295639, 15292367]; AGPAT1 [PMID 838734, 1371749, 2295639, 9212163, 9461603, 15367102 and 15 more]; AGPAT2 [PMID 1371749, 2295639, 9212163, 9461603, 15367102, 16495223 and 14 more]; AGPAT4 [PMID 1371749, 2295639, 9212163, 9461603, 15367102, 16495223 and 14 more]; AGPAT5 [PMID 1371749, 2295639, 9212163, 9461603, 15367102, 16495223 and 15 more]; ALDH1A3 [PMID 2295639, 6884990, 12810727]; ALDH3A1 [PMID 2295639, 6884990, 12810727]; ALDH3B1 [PMID 2295639, 6884990, 12810727]; ALDH3B2 [PMID 2295639, 6884990, 12810727]; ALPG [PMID 2295639, 3741411, 6884990, 10884298, 12239217, 12543708 and 1 more]; ALPI [PMID 2295639, 3741411, 6884990, 10884298, 12239217, 12543708 and 1 more]; ALPL [PMID 2295639, 3741411, 6884990, 10884298, 12239217, 12543708 and 1 more]; ALPP [PMID 2295639, 3741411, 6884990, 10884298, 12239217, 12543708 and 1 more].
ACLY catalyses a step that follows the step catalysed by BAAT [PMID 1371749, 2037576, 2295639, 8034703, 9153233, 10092594 and 19 more]; CHAT [PMID 1339386, 1371749, 2295639, 10861222, 22102020, 22718913 and 5 more]; COASY [PMID 1371749, 2295639, 11923312, 11994049, 14514684, 22102020 and 6 more]; CPT1A [PMID 44, 1371749, 1988962, 2295639, 3955080, 7551818 and 47 more]; CPT1B [PMID 44, 1371749, 1988962, 2295639, 3955080, 7551818 and 46 more]; CPT1C [PMID 44, 1988962, 2295639, 3955080, 7551818, 7977144 and 32 more]; CPT2 [PMID 44, 1528846, 1988962, 2295639, 3955080, 7551818 and 33 more]; DGAT1 [PMID 1371749, 2295639, 9756920, 11481335, 11672446, 14521909 and 8 more]; DGAT2 [PMID 1371749, 2295639, 9756920, 11481335, 11672446, 14521909 and 8 more]; ELOVL4 [PMID 1371749, 2295639, 11138005, 15189125, 16036915, 18329855 and 8 more]; ENPP1 [PMID 2295639, 3741411, 6884990, 10884298, 12239217, 12543708 and 1 more]; FASN [PMID 1371749, 2295639, 2669958, 7567999, 11756679, 12689621 and 8 more]; GNPAT [PMID 1371749, 2295639, 8186247, 9459311, 9536089, 10553003 and 7 more]; GNPNAT1 [PMID 1371749, 2295639, 18675810, 22102020, 22718913, 23932781 and 4 more]; GPAT4 [PMID 1371749, 2295639, 9212163, 9461603, 15367102, 16495223 and 16 more]; GPD2 [PMID 1924964, 2009071, 2295639, 2884217, 7341659, 10843999]; HIBCH [PMID 2295639, 8824301, 13457352, 22718913]; HMGCR [PMID 1371749, 1967820, 2295639, 6833883, 10698924, 17015489 and 8 more]; HMGCS1 [PMID 1358203, 1371749, 2295639, 7913309, 22102020, 22718913 and 5 more]; HMGCS2 [PMID 1358203, 2295639, 7893153, 22718913]; IDH1 [PMID 1735445, 1988962, 2295639, 2355017, 6361812, 7892212]; IDH2 [PMID 1735445, 1988962, 2295639, 2355017, 6361812, 7892212]; IREB2 [PMID 2295639, 10419470, 17244191, 17244192]; LEFTY1 [PMID 438652, 2295639, 6173037, 10749848, 10884298, 15026425]; MOGAT1 [PMID 1371749, 2295639, 12618427, 12824082, 14970677, 22102020 and 7 more].
ACLY catalyses a step that follows the step catalysed by MOGAT2 [PMID 1371749, 2295639, 12618427, 12824082, 14970677, 22102020 and 7 more]; NUDT12 [PMID 2295639, 3741411, 6884990, 10884298, 12239217, 12543708 and 1 more]; PIGW [PMID 1371749, 2295639, 14517336, 22102020, 23932781, 24286864 and 3 more]; PYCR1 [PMID 438652, 2295639, 6173037, 10749848, 10884298, 15026425]; PYCR2 [PMID 438652, 2295639, 6173037, 10749848, 10884298, 15026425]; PYCR3 [PMID 438652, 2295639, 6173037, 10749848, 10884298, 15026425]; SAT1 [PMID 1371749, 1985966, 2295639, 7873553, 8360194, 12803540 and 8 more]; SAT2 [PMID 2295639, 12803540, 22718913]; SLC13A2 [PMID 2295639, 8946005, 8967342, 12177002, 12445824]; SLC13A5 [PMID 1371749, 2295639, 8946005, 8967342, 12177002, 12445824 and 6 more]; SLC25A16 [PMID 2295639, 14598172]; SLC27A2 [PMID 2295639]; SLC33A1 [PMID 2295639]; SOAT1 [PMID 1371749, 2295639, 8049197, 8407899, 9020103, 9756920 and 13 more]; SOAT2 [PMID 1371749, 2295639, 8049197, 8407899, 9756920, 10438503 and 10 more]; SPTLC1 [PMID 1371749, 2295639, 9363775, 10722674, 17023427, 17331073 and 16 more]; SPTLC2 [PMID 1371749, 2295639, 9363775, 10722674, 17023427, 17331073 and 16 more].
ACLY catalyses a step that precedes the step catalysed by AANAT [PMID 1371749, 2295639, 8661026, 10722724, 13084583, 22102020 and 6 more]; ACACA [PMID 1371749, 2295639, 7732023, 9099716, 10677481, 16854592 and 15 more]; ACACB [PMID 2295639, 20952656, 22718913]; ACAT2 [PMID 1371749, 2295639, 7911016, 9380443, 15733928, 22102020 and 6 more]; ACOT12 [PMID 2295639, 6109001, 16951743, 16951744, 22718913]; CHAT [PMID 1339386, 1371749, 2295639, 10861222, 22102020, 22718913 and 5 more]; FASN [PMID 1371749, 2295639, 2669958, 11756679, 12689621, 15507492 and 6 more]; GNPNAT1 [PMID 1371749, 2295639, 18675810, 22102020, 22718913, 23932781 and 4 more]; GOT1 [PMID 2225456, 2295639, 6930651, 7460273, 22718913]; HMGCS1 [PMID 1358203, 1371749, 2295639, 7913309, 22102020, 22718913 and 5 more]; HMGCS2 [PMID 1358203, 2295639, 7893153, 22718913]; MDH1 [PMID 1371749, 2295639, 2775751, 3052244, 6625603, 9933076 and 12 more]; MDH1B [PMID 2295639, 9933076, 15565635]; PCK1 [PMID 1371749, 2295639, 2981716, 8325643, 11851336, 13438893 and 10 more]; SAT1 [PMID 1371749, 1985966, 2295639, 7873553, 8360194, 12803540 and 8 more]; SAT2 [PMID 2295639, 12803540, 22718913]; SLC33A1 [PMID 1371749, 2295639, 9096318, 12739170, 19061983, 22102020 and 7 more].
ACLY controls consumption of citrate(3-) [PMID 2295639, 22718913]; coenzyme A(4-) [PMID 1371749, 2295639, 22102020, 22718913, 23932781, 24286864 and 3 more].
ACLY controls production of Oxaloacetate [PMID 2295639]; acetyl-CoA(4-) [PMID 1371749, 2295639, 22102020, 22718913, 23932781, 24286864 and 3 more].